Succinate dehydrogenase complex II, mitochondrial
Bos taurus, CORUM

The enzyme complex is a heterotetramer divided into three domains: SDHA, the catalytic domain; SDHB, the electron transfer subunit; SDHC/SDHD, the dimeric membrane anchor that contains beta-type heme.

Synonyms: Succinate ubiquinone oxidoreductase; Succinate dehydrogenase complex II (EC 1.3.5.1), mitochondrial
Functions: polyol metabolic process; carboxylic acid metabolic process; oligosaccharide catabolic process; glycoside catabolic process; generation of precursor metabolites and energy; iron-sulfur cluster binding; hydrogen transport; respiratory electron transport chain; mitochondrial inner membrane
Disease: Paraganglioma syndrome type 4 is caused by a mutation in the SDHB gene (PMID:17143317).
Purification: mass spectrometry studies of complexes; coimmunoprecipitation
Reference: PMID 16120479

Subunits (4):
- SDHA (succinate dehydrogenase complex flavoprotein subunit A): Succinate dehydrogenase [ubiquinone] flavoprotein subunit, mitochondrial
- SDHB (succinate dehydrogenase complex iron sulfur subunit B): Succinate dehydrogenase [ubiquinone] iron-sulfur subunit, mitochondrial
- SDHC (succinate dehydrogenase complex subunit C): Succinate dehydrogenase cytochrome b560 subunit, mitochondrial
- SDHD (succinate dehydrogenase complex subunit D): Succinate dehydrogenase [ubiquinone] cytochrome b small subunit, mitochondrial
